The MICOS Complex Component, Mic60 (Mic60) Family (TC 9.B.216)

Transporter Classification Database family. Class 9: Incompletely Characterized Transport Systems; subclass 9.B: Putative transport proteins. 6 transport systems.

9.B.216.1.1  Mic60 (AIM28, FCJ1, FMP13) of 540 aas. May be involved in vesicle-independent lipid transfer between organelles such as mitochondria, chloroplasts and the endoplasmic reticulum (Michaud et al. 2016).
  Example: Mic60 of Saccharomyces cerevisiae
  Substrates: lipid
  Protein: MIC60 (P36112) - MICOS complex subunit MIC60 - Saccharomyces cerevisiae (strain ATCC 204508 / S288c) (Baker's yeast) - 1 TMS - Mitochondrion inner membrane / Single-pass membrane protein

9.B.216.1.2  Component of the mitochondrial contact site and cristae organizing system (MICOS) complex, Mic60 of 550 aas.
  Example: Mic60 of Schizosaccharomyces pombe (Fission yeast)
  Substrates: lipid
  Protein: mic60 (O59725) - MICOS complex subunit mic60 - Schizosaccharomyces pombe (strain 972 / ATCC 24843) (Fission yeast) - 2 TMS - Mitochondrion inner membrane / Single-pass membrane protein

9.B.216.1.3  Uncharacterized protein; Mic70 homologue; plays roles in the formation of contact sites to the outer membrane.
  Example: UP of Dictyostelium discoideum (Slime mold)
  Substrates: lipid
  Protein: DDB_G0270412 (Q55BP9) - Uncharacterized protein - Dictyostelium discoideum (Slime mold) - 1 TMS - Mitochondrion inner membrane / Single-pass membrane protein

9.B.216.1.4  MICOS complex component, MIC60, of 758 aas and 1 N-terminal TMS. It is a determining factor for membrane curvature with the formation of cristae (Tarasenko et al. 2017). Homologues of this protein are found in α-proteobacteria, the persumed evolutionary source of this mitochondrial protein (Alkhaja et al. 2012). It may catalyze transfer of lipids from the membranes of mitochondra to those of other organelles. At the ultrastructural level, mutant mitochondria display loss of inner membrane organization. MINOS1/Mio10 in yeast is a constituent of Mitofilin/Fcj1 complexes in both human and yeast mitochondria (Alkhaja et al. 2012). In human mitochondria, the inner membrane MICOS complex interacts with the outer membrane sorting and assembly machinery (SAM) complex, to form the mitochondrial intermembrane space bridging complex (MIB) (Ott et al. 2015). May play a role in mitochondrial division (Cho et al. 2017).
  Example: MIC60 of Homo sapiens
  Protein: IMMT (Q16891) - MICOS complex subunit MIC60 - Homo sapiens (Human) - 1 TMS - Mitochondrion inner membrane / Single-pass membrane protein

9.B.216.1.5  MIC60 of 575 aas and one N-terminal TMS.
  Example: MIC60 of Galdieria sulphuraria (Red alga)
  Substrates: phospholipid
  Protein: Gasu_59020 (M2XSV3) - Uncharacterized protein - Galdieria sulphuraria (Red alga) - 1 TMS - Mitochondrion inner membrane / Single-pass membrane protein

9.B.216.1.6  Mic60, a MICOS compex subunit , of 650 aas and 1 TMSs. The MICOS complex seems to mediate lipid transfer from the chloroplast to the mitochondrion via a non-vesicular lipid trafficking pathway at membrane contact sites (Jouhet et al. 2019).
  Example: Mic60 of Arabidopsis thaliana
  Protein: MIC60 (Q9ASV5) - MICOS complex subunit MIC60, mitochondrial - Arabidopsis thaliana (Mouse-ear cress) - Mitochondrion inner membrane / Single-pass membrane protein